Type: protein
Organism: Homo sapiens

Curated causal relations that act on it:
- Ub:E2 (complex: E2 conjugating enzyme, Ubiquitin) up-regulates the activity of [this protein] by ubiquitination.
  Evidence (PMID 34199813; Homo sapiens): The ubiquitination process is mediated sequentially by three classes of enzymes consisting of a Ub-activating enzyme E1, a Ub-conjugating enzyme E2, and a Ub ligase E3. Ub is first activated by E1 in an adenosine 5′-triphosphate (ATP)-dependent manner t

Regulated entity: HECW1
Identifier: Q76N89
Protein name: E3 ubiquitin-protein ligase HECW1